A human disease entry

[Genes]
(NEDFACH) EXOC2 (exocyst complex component 2)
(NDCAGF) INTS1 (integrator complex subunit 1)
(NEDDFAS) EMC10 (ER membrane protein complex subunit 10)
(NEDCAFD) TTC5 (tetratricopeptide repeat domain 5)
(CFNDS) CCDC32 (coiled-coil domain containing 32)
(CPPRDD) LRRC32 (leucine rich repeat containing 32)
(HINCONS) RALA (RAS like proto-oncogene A)
(ALKUS) SMG8 (SMG8 nonsense mediated mRNA decay factor)
(NEDFLPH) TMEM147 (transmembrane protein 147)
(NEDGFAX) TCEAL1 (transcription elongation factor A like 1)
(NEDGFC) FRA10AC1 (FRA10A associated CGG repeat 1)
(NEDFBA) SRSF1 (serine and arginine rich splicing factor 1)
(NEDGEF) ZNF668 (zinc finger protein 668)
(NEDITPO) SMG9 (SMG9 nonsense mediated mRNA decay factor)
(NEDFSAB) CHASERR (CHD2 adjacent suppressive regulatory RNA)
(NEDGSAF/NEDHGFA) SEL1L (SEL1L adaptor subunit of SYVN1 ubiquitin ligase)
(NEDSFB) NAV3 (neuron navigator 3)
(NEDFBS) GTF3C3 (general transcription factor IIIC subunit 3)
(NEDSZFB) KLHL20 (kelch like family member 20)

[Pathways]
Ras signaling pathway (hsa04014)

Name of this disease: Neurodevelopmental disorder with dysmorphic facies
KEGG disease H02535
Category: Congenital malformation

Neurodevelopmental disorder (NED) with dysmorphic facies is a group of syndromic neurodevelopmental disorders. Some of them have complications in addition to dysmorphic facies. Several underlying genetic causes of these diseases have been identified.

[Parent group]
Syndromic neurodevelopmental disorder

[Subgroups]
Neurodevelopmental disorder with dysmorphic facies and skeletal anomalies
Neurodevelopmental disorder with histone modification defect
NED with dysmorphic facies and cerebellar hypoplasia (NEDFACH)
NED with cataracts, poor growth, and dysmorphic facies (NDCAGF)
NED with dysmorphic facies and variable seizures (NEDDFAS)
NED with cerebral atrophy and variable facial dysmorphism (NEDCAFD)
Cardiofacioneurodevelopmental syndrome (CFNDS)
Cleft palate, proliferative retinopathy, and developmental delay (CPPRDD)
Hiatt-Neu-Cooper neurodevelopmental syndrome (HINCONS)
Alzahrani-Kuwahara syndrome (ALKUS)
NED with facial dysmorphism, absent language, and pseudo-Pelger-Huet anomaly (NEDFLPH)
NED with gait disturbance, dysmorphic facies and behavioral abnormalities, X-linked (NEDGFAX)
NED with growth retardation, dysmorphic facies, and corpus callosum abnormalities (NEDGFC)
NED with dysmorphic facies and behavioral abnormalities (NEDFBA)
NED with poor growth, large ears, and dysmorphic facies (NEDGEF)
NED with intention tremor, pyramidal signs, dyspraxia, and ocular anomalies (NEDITPO)
NED with dysmorphic facies, absent speech and ambulation, and brain abnormalities (NEDFSAB)
NED with poor growth, absent speech, progressive ataxia, and dysmorphic facies (NEDGSAF)
NED with hypotonia, poor growth, dysmorphic facies, and agammaglobulinemia (NEDHGFA)
NED with poor or absent speech, dysmorphic facies, and behavioral abnormalities (NEDSFB)
NED with dysmorphic facies, brain anomalies, and seizures (NEDFBS)
NED with early-onset seizures, facial dysmorphism, and behavioral abnormalities (NEDSZFB)

[Classification]
Human diseases in ICD-11 classification > 20 Developmental anomalies > LD90  Conditions with disorders of intellectual development as a relevant clinical feature

[Cross-references]
ICD-11: LD90.Y
OMIM: 619306 618571 619264 619244 619123 619074 619311 619268 620075 301094 620113 620489 620194 619995 621012 621067 621068 621182 621201 621390

[References]
Van Bergen NJ et al. Mutations in the exocyst component EXOC2 cause severe defects in human brain development. J Exp Med 217:e20192040 (2020) PMID:32639540 [NEDFACH]
Krall M et al. Biallelic sequence variants in INTS1 in patients with developmental delays, cataracts, and craniofacial anomalies. Eur J Hum Genet 27:582-593 (2019) PMID:30622326 [NDCAGF]
Shao DD et al. A recurrent, homozygous EMC10 frameshift variant is associated with a syndrome of developmental delay with variable seizures and dysmorphic features. Genet Med 23:1158-1162 (2021) PMID:33531666 [NEDDFAS]
Rasheed A et al. Bi-allelic TTC5 variants cause delayed developmental milestones and intellectual disability. J Med Genet 58:237-246 (2021) PMID:32439809 [NEDCAFD]
Humbert J et al. De Novo KAT5 Variants Cause a Syndrome with Recognizable Facial Dysmorphisms, Cerebellar Atrophy, Sleep Disturbance, and Epilepsy. Am J Hum Genet 107:564-574 (2020) PMID:32822602 [NEDFASB]
Harel T et al. Loss of function mutations in CCDC32 cause a congenital syndrome characterized by craniofacial, cardiac and neurodevelopmental anomalies. Hum Mol Genet 29:1489-1497 (2020) PMID:32307552 [CFNDS]
Harel T et al. Homozygous stop-gain variant in LRRC32, encoding a TGFbeta receptor, associated with cleft palate, proliferative retinopathy, and developmental delay. Eur J Hum Genet 27:1315-1319 (2019) PMID:30976112 [CPPRDD]
Hiatt SM et al. De novo mutations in the GTP/GDP-binding region of RALA, a RAS-like small GTPase, cause intellectual disability and developmental delay. PLoS Genet 14:e1007671 (2018) PMID:30500825 [HINCONS]
Alzahrani F et al. Recessive, Deleterious Variants in SMG8 Expand the Role of Nonsense-Mediated Decay in Developmental Disorders in Humans. Am J Hum Genet 107:1178-1185 (2020) PMID:33242396 [ALKUS]
Thomas Q et al. Bi-allelic loss-of-function variants in TMEM147 cause moderate to profound intellectual disability with facial dysmorphism and pseudo-Pelger-Huet anomaly. Am J Hum Genet 109:1909-1922 (2022) PMID:36044892 [NEDFLPH]
Hijazi H et al. TCEAL1 loss-of-function results in an X-linked dominant neurodevelopmental syndrome and drives the neurological disease trait in Xq22.2 deletions. Am J Hum Genet 109:2270-2282 (2022) PMID:36368327 [NEDGFAX]
Alsaleh N et al. A Biallelic Variant in FRA10AC1 Is Associated With Neurodevelopmental Disorder and Growth Retardation. Neurol Genet 8:e200010 (2022) PMID:35821753 [NEDGFC]
Bogaert E et al. SRSF1 haploinsufficiency is responsible for a syndromic developmental disorder associated with intellectual disability. Am J Hum Genet 110:790-808 (2023) PMID:37071997 [NEDFBA]
Alsaif HS et al. ZNF668 deficiency causes a recognizable disorder of DNA damage repair. Hum Genet 140:1395-1401 (2021) PMID:34313816 [NEDGEF]
Rahikkala E et al. A novel variant in SMG9 causes intellectual disability, confirming a role for nonsense-mediated decay components in neurocognitive development. Eur J Hum Genet 30:619-627 (2022) PMID:35087184 [NEDITPO]
Greene D et al. Mutations in the U4 snRNA gene RNU4-2 cause one of the most prevalent monogenic neurodevelopmental disorders. Nat Med 30:2165-2169 (2024) PMID:38821540 [NEDHAFA]
Ganesh VS et al. Neurodevelopmental Disorder Caused by Deletion of CHASERR, a lncRNA Gene. N Engl J Med 391:1511-1518 (2024) PMID:39442041 [NEDFSAB]
Wang HH et al. Hypomorphic variants of SEL1L-HRD1 ER-associated degradation are associated with neurodevelopmental disorders. J Clin Invest 134:170054 (2024) PMID:37943610 [NEDGSAF]
Weis D et al. Biallelic Cys141Tyr variant of SEL1L is associated with neurodevelopmental disorders, agammaglobulinemia, and premature death. J Clin Invest 134:170882 (2024) PMID:37943617 [NEDHGFA]
Ghaffar A et al. Variants of NAV3, a neuronal morphogenesis protein, cause intellectual disability, developmental delay, and microcephaly. Commun Biol 7:831 (2024) PMID:38977784 [NEDSFB]
De Hayr L et al. Biallelic variants in GTF3C3 result in an autosomal recessive disorder with intellectual disability. Genet Med 27:101253 (2025) PMID:39636576 [NEDFBS]
Sleyp Y et al. De novo missense variants in the E3 ubiquitin ligase adaptor KLHL20 cause a developmental disorder with intellectual disability, epilepsy, and autism  spectrum disorder. Genet Med 24:2464-2474 (2022) PMID:36214804 [NEDSZFB]
